# Bioquímica (PW124412)

Organism: kjhkjh
Category: Metabolic

## Compounds and other labels in the diagram
1-Methylhistidine; 	 3,5,7,9,11,13,15-Heptaoxo-hexadecanoyl-[acp];  4-methyl-5-(2-phosphonooxyethyl)thiazole; 6-Methylcoumarin;  a [histone]-L-lysine; ATP-dependent DNA helicase; DNA-directed RNA polymerase omega protein;  fused chorismate mutase T/prephenate dehydrogenase; global sRNA chaperone; HF-I, host factor for RNA phage Q β replication; Uric acid